Enzyme: prolyl oligopeptidase
EC 3.4.21.26
Class: Hydrolases > Acting on peptide bonds (peptidases) > Serine endopeptidases
Also called: post-proline cleaving enzyme; proline-specific endopeptidase; post-proline endopeptidase; proline endopeptidase; endoprolylpeptidase; prolyl endopeptidase

Reaction:
Hydrolysis of ---Pro! and to a lesser extent ---Ala! in oligopeptides

Comment:
Found in vertebrates, plants and Flavobacterium. Generally cytosolic, commonly activated by thiol compounds. Type example of peptidase family S9.

Orthologs:
prolyl oligopeptidase (PREP, K01322): human PREP; Arabidopsis AT1G20380, AT1G76140

History:
EC 3.4.21.26 created 1978, modified 1981 (EC 3.4.22.18 created 1981, incorporated 1992)

References:
Walter R and Yoshimoto T. Postproline cleaving enzyme: kinetic studies of size and stereospecificity of its active site. Biochemistry 17:4139-44 (1978) PMID:708698
Nomura K. Specificity of prolyl endopeptidase. FEBS Lett 209:235-7 (1986) PMID:3539636
Moriyama A et al. Porcine muscle prolyl endopeptidase and its endogenous substrates. J Biochem (Tokyo) 104:112-7 (1988) PMID:2851585
Rennex D et al. cDNA cloning of porcine brain prolyl endopeptidase and identification of the active-site seryl residue. Biochemistry 30:2195-203 (1991) PMID:1900195
